SCO2 (SCO cytochrome oxidase deficient homolog 2 (yeast))
Signalling relations curated in SPIKE. Organism: Homo sapiens.

Upstream: MYC activates (+) SCO2 by transcription regulation. MYC putative target genes [Zeller 2006, PMID 17093053]
Interacts with: MAP3K3 (Y2H) [PMID 14743216, 17145710]